Oda2006_TollLikeR (BioModels MODEL2463683119) (part 5 of 5)

Publication: PMID 16738560

357. re582 (heterodimer association): NF-_kappa_ B_br_(p50) [ ] + NF-_kappa_ B_br_ (p65) [ ] + I_kappa_ B_alpha [ ] => Complex(NF-_kappa_ B_br_(p50)/NF-_kappa_ B_br_ (p65)/I_kappa_ B_alpha) [ ]
   PMID: 15371334
358. re583: Complex(NF-_kappa_ B_br_(p50)/NF-_kappa_ B_br_ (p65)/I_kappa_ B_alpha) [ ] => Complex(NF-_kappa_ B_br_(p50)/NF-_kappa_ B_br_ (p65)/I_kappa_ B_alpha) (phosphorylated, phosphorylated) [ ]
   catalysts: Complex(IKK_alpha/IKK_beta/IKK_gamma) (phosphorylated, phosphorylated) [ ], MEKK1* [ ]
   possible catalyst: Complex(IKK_alpha/IKK_beta/IKK_gamma) (phosphorylated) [ ]
   possible inhibitor: TRAILR [ ]
   PMID: 15371334 PMID: 15502405 PMID: 15589175 PMID: 15858576 PMID: 8657102 PMID: 9008162 PMID: 9689078
359. re584 (transport): Complex(NF-_kappa_ B_br_(p50)/NF-_kappa_ B_br_ (p65)/I_kappa_ B_alpha) (phosphorylated, phosphorylated) [ ] => Complex(NF-_kappa_ B_br_(p50)/NF-_kappa_ B_br_ (p65)/I_kappa_ B_alpha) (phosphorylated, phosphorylated) [  ]
   PMID: 11983155 PMID: 11571291
360. re585: Complex(NF-_kappa_ B_br_(p50)/NF-_kappa_ B_br_ (p65)/I_kappa_ B_alpha) (phosphorylated, phosphorylated) [  ] => Complex(NF-_kappa_ B_br_(p50)/NF-_kappa_ B_br_ (p65)/I_kappa_ B_alpha) (phosphorylated, phosphorylated, ubiquitinated, ubiquitinated) [  ]
   catalysts: _beta_ -TrCP1 [  ], UbcH5 [  ]
   PMID: 12843402 PMID: 9990853 PMID: 10066435 PMID: 10075690 PMID: 10321728 PMID: 7479976 PMID: 9990852 PMID: 10097128 PMID: 9859996 PMID: 9351830 PMID: 11983155 PMID: 15371334 PMID: 11850407
361. re586 (transport): Complex(NF-_kappa_ B_br_(p50)/NF-_kappa_ B_br_ (p65)/I_kappa_ B_alpha) (phosphorylated, phosphorylated, ubiquitinated, ubiquitinated) [  ] => Complex(NF-_kappa_ B_br_(p50)/NF-_kappa_ B_br_ (p65)/I_kappa_ B_alpha) (phosphorylated, phosphorylated, ubiquitinated, ubiquitinated) [ ]
   PMID: 11983155 PMID: 11571291
362. re587: Complex(NF-_kappa_ B_br_(p50)/NF-_kappa_ B_br_ (p65)/I_kappa_ B_alpha) (phosphorylated, phosphorylated) [ ] => Complex(NF-_kappa_ B_br_(p50)/NF-_kappa_ B_br_ (p65)/I_kappa_ B_alpha) (phosphorylated, phosphorylated, ubiquitinated, ubiquitinated) [ ]
   catalysts: _beta_ TrCP2 [ ], UbcH5 [  ]
   PMID: 9990853 PMID: 10066435 PMID: 7479976 PMID: 10075690 PMID: 10321728 PMID: 9990852 PMID: 10097128 PMID: 9859996 PMID: 9351830 PMID: 15371334 PMID: 11571291 PMID: 11850407
363. re589 (dissociation): Complex(NF-_kappa_ B_br_(p50)/NF-_kappa_ B_br_ (p65)/I_kappa_ B_alpha) (phosphorylated, phosphorylated, ubiquitinated, ubiquitinated) [ ] => Complex(NF-_kappa_ B_br_(p50)/NF-_kappa_ B_br_ (p65)) [ ] + I_kappa_ B_alpha (phosphorylated, phosphorylated, ubiquitinated, ubiquitinated) [ ]
   PMID: 15371334
364. re593 (known transition omitted): Complex(NF-_kappa_ B_br_(p50)/NF-_kappa_ B_br_ (p65)/PKAc/I_kappa_ B_alpha__br_I_kappa_ B_beta) (unknown) [ ] => Complex(NF-_kappa_ B_br_(p50)/NF-_kappa_ B_br_ (p65)/PKAc) (unknown) [ ] + I_kappa_ B_alpha__br_I_kappa_ B_beta (phosphorylated, phosphorylated, ubiquitinated, ubiquitinated) [ ]
   PMID: 9150141
365. re594: I_kappa_ B_alpha__br_I_kappa_ B_beta (phosphorylated, phosphorylated, ubiquitinated, ubiquitinated) [ ] => a2129_degraded [ ]
366. re596 (unknown transition): Complex(NF-_kappa_ B_br_(p50)/NF-_kappa_ B_br_ (p65)) [ ] => Complex(NF-_kappa_ B_br_(p50)/NF-_kappa_ B_br_ (p65)) (phosphorylated, phosphorylated, phosphorylated, phosphorylated) [  ]
   possible catalysts: Akt (phosphorylated, phosphorylated) [ ], CKII [ ], GSK3_beta [ ], TBK1* [ ], PKC_zeta (phosphorylated) [ ], MSK1 (phosphorylated, phosphorylated, phosphorylated, phosphorylated, phosphorylated) [  ], Complex(IKK_alpha/IKK_beta/IKK_gamma/c-Src) [ ]
   catalyst: Complex(IKK_alpha/IKK_beta/IKK_gamma) (phosphorylated, phosphorylated) [ ]
   possible inhibitor: TOLLIP* [ ]
   inhibitor: Complex(ABIN/A20) [ ]
   PMID: 8336714 PMID: 15210811 PMID: 11101877 PMID: 15140579 PMID: 10224130 PMID: 12759443 PMID: 12628924 PMID: 11684013 PMID: 9405476 PMID: 10938077 PMID: 10894547 PMID: 12065308 PMID: 10990461 PMID: 15371334 PMID: 15677444 PMID: 15142865 PMID: 12586352 PMID: 10385526
367. re597 (unknown transition): Complex(NF-_kappa_ B_br_(p50)/NF-_kappa_ B_br_ (p65)) (phosphorylated) [ ] => Complex(NF-_kappa_ B_br_(p50)/NF-_kappa_ B_br_ (p65)) (phosphorylated, phosphorylated, phosphorylated, phosphorylated) [  ]
   possible catalysts: importin _alpha_ 3 [  ], importin _alpha_ 4 [  ]
   PMID: 8336714 PMID: 15210811 PMID: 11101877 PMID: 15140579 PMID: 10224130 PMID: 12759443 PMID: 12628924 PMID: 11684013 PMID: 9405476 PMID: 10938077 PMID: 10894547 PMID: 12065308 PMID: 10990461 PMID: 15371334 PMID: 15677444 PMID: 15749833
368. re598 (heterodimer association): NF-_kappa_ B_br_(p50) [ ] + NF-_kappa_ B_br_ (p65) [ ] + I_kappa_ B_beta [ ] => Complex(NF-_kappa_ B_br_(p50)/NF-_kappa_ B_br_ (p65)/I_kappa_ B_beta) [ ]
   PMID: 1956402 PMID: 15371334
369. re599: Complex(NF-_kappa_ B_br_(p50)/NF-_kappa_ B_br_ (p65)/I_kappa_ B_beta) [ ] => Complex(NF-_kappa_ B_br_(p50)/NF-_kappa_ B_br_ (p65)/I_kappa_ B_beta) (phosphorylated, phosphorylated) [ ]
   catalyst: Complex(IKK_alpha/IKK_beta/IKK_gamma) (phosphorylated, phosphorylated) [ ]
   possible catalyst: Complex(IKK_alpha/IKK_beta/IKK_gamma) (phosphorylated) [ ]
   PMID: 8657102 PMID: 15371334
370. re600: Complex(NF-_kappa_ B_br_(p50)/NF-_kappa_ B_br_ (p65)/I_kappa_ B_beta) (phosphorylated, phosphorylated) [ ] => Complex(NF-_kappa_ B_br_(p50)/NF-_kappa_ B_br_ (p65)/I_kappa_ B_beta) (phosphorylated, phosphorylated, ubiquitinated) [ ]
   catalyst: _beta_ TrCP2 [ ]
   PMID: 10321728 PMID: 10514424 PMID: 9351830 PMID: 11571291 PMID: 15371334
371. re601 (dissociation): Complex(NF-_kappa_ B_br_(p50)/NF-_kappa_ B_br_ (p65)/I_kappa_ B_beta) (phosphorylated, phosphorylated, ubiquitinated) [ ] => I_kappa_ B_beta (phosphorylated, phosphorylated, ubiquitinated) [ ] + Complex(NF-_kappa_ B_br_(p50)/NF-_kappa_ B_br_ (p65)) [ ]
   PMID: 15371334
372. re604: NF-_kappa_ B_br_ (p65) (phosphorylated, unknown, unknown, unknown, unknown, unknown, unknown, unknown) [  ] => NF-_kappa_ B_br_ (p65) (phosphorylated, unknown, unknown, ubiquitinated, unknown, unknown, unknown, unknown, unknown) [  ]
   PMID: 15226358
373. re605: NF-_kappa_ B_br_ (p65) (phosphorylated, unknown, unknown, ubiquitinated, unknown, unknown, unknown, unknown, unknown) [  ] => a2170_degraded [  ]
   PMID: 15226358
374. re606 (heterodimer association): Complex(NF-_kappa_ B_br_(p50)/NF-_kappa_ B_br_ (p65)) (phosphorylated, phosphorylated, phosphorylated, phosphorylated) [  ] + I_kappa_ B_beta (phosphorylated, phosphorylated) [  ] => Complex(NF-_kappa_ B_br_(p50)/NF-_kappa_ B_br_ (p65)/I_kappa_ B_beta) (phosphorylated, unknown, unknown, unknown, phosphorylated, phosphorylated) [  ]
   PMID: 8887627 PMID: 9271416
375. re607 (heterodimer association): Complex(NF-_kappa_ B_br_(p50)/NF-_kappa_ B_br_ (p65)) (phosphorylated, phosphorylated, phosphorylated, phosphorylated) [  ] + I_kappa_ B_alpha [  ] (protein) => Complex(NF-_kappa_ B_br_(p50)/NF-_kappa_ B_br_ (p65)/I_kappa_ B_alpha) (phosphorylated, unknown, unknown, unknown) [  ]
   inhibitor: I_kappa_ B_beta [  ]
   PMID: 9057089 PMID: 8816457 PMID: 9271416 PMID: 8887627
376. re608 (transport): Complex(NF-_kappa_ B_br_(p50)/NF-_kappa_ B_br_ (p65)/I_kappa_ B_alpha) (phosphorylated, unknown, unknown, unknown) [  ] => Complex(NF-_kappa_ B_br_(p50)/NF-_kappa_ B_br_ (p65)/I_kappa_ B_alpha) (phosphorylated, unknown, unknown, unknown) [ ]
   PMID: 9057089 PMID: 11983155
377. re609 (unknown transition): Complex(NF-_kappa_ B_br_(p50)/NF-_kappa_ B_br_ (p65)/I_kappa_ B_alpha) (phosphorylated, unknown, unknown, unknown) [ ] => Complex(NF-_kappa_ B_br_(p50)/NF-_kappa_ B_br_ (p65)/I_kappa_ B_alpha) [ ]
378. re610: I_kappa_ B_beta (phosphorylated, phosphorylated, ubiquitinated) [ ] => a2156_degraded [ ]
379. re611 (heterodimer association): Raf-1 (phosphorylated, phosphorylated, phosphorylated, phosphorylated) [ ] + ERK1_br_ERK2 [ ] + Complex(KSR1/MKK1) [ ] => Complex(KSR1/MKK1/Raf-1/ERK1_br_ERK2) (phosphorylated, phosphorylated, phosphorylated, phosphorylated) [ ]
   PMID: 12932319 PMID: 12127063
380. re613 (heterodimer association): Complex(c-Jun/c-Fos) (phosphorylated, phosphorylated, phosphorylated, phosphorylated, phosphorylated, phosphorylated, phosphorylated, phosphorylated) [  ] + AP-1 site [  ] => Complex(AP-1 site/c-Fos/c-Jun) (phosphorylated, phosphorylated, phosphorylated, phosphorylated, phosphorylated, phosphorylated, phosphorylated, phosphorylated) [  ]
381. re614: IP_sub_3_endsub_R [ER] => IP_sub_3_endsub_R* [ER]
   catalyst: IP3 [ ]
   PMID: 15189149
382. re615: IP_sub_3_endsub_R* [ER] => IP_sub_3_endsub_R [ER]
   PMID: 15189149
383. re616: SERCA [ER] => SERCA (phosphorylated) [ER]
   catalyst: Complex(CaM*/CaMKII) (phosphorylated) [ ]
   PMID: 7929371
384. re617 (transport): Ca_super_2+ [ER] => Ca_super_2+ [ ]
   catalyst: IP_sub_3_endsub_R* [ER]
   PMID: 15189149
385. re618 (transport): Ca_super_2+ [ ] => Ca_super_2+ [ER]
   catalyst: SERCA (phosphorylated) [ER]
   PMID: 7929371
386. re619: CaM [ ] => CaM* [ ]
   catalyst: Ca_super_2+ [ ]
   PMID: 3281652
387. re620 (heterodimer association): CaM* [ ] + CaMKII [ ] => Complex(CaM*/CaMKII) [ ]
   PMID: 2539803
388. re621: Complex(CaM*/CaMKII) [ ] => Complex(CaM*/CaMKII) (phosphorylated) [ ]
   catalyst: Complex(CaM*/CaMKII) [ ]
   PMID: 14652114 PMID: 9452388
389. re622 (transport): Complex(CaM*/CaMKII) (phosphorylated) [ ] => Complex(CaM*/CaMKII) (phosphorylated) [  ]
390. re624 (heterodimer association): NF-_kappa_ B_br_(p50) [ ] + NF-_kappa_ B_br_ (p65) [ ] + I_kappa_ B_alpha [ ] + I_kappa_ B_beta [ ] + PKAc [ ] (active) => Complex(NF-_kappa_ B_br_(p50)/NF-_kappa_ B_br_ (p65)/PKAc/I_kappa_ B_alpha__br_I_kappa_ B_beta) (unknown) [ ]
   possible catalyst: PKAc [ ]
   PMID: 9150141 PMID: 1956402 PMID: 10224130
391. re625 (transport): MKK3 (phosphorylated, phosphorylated) [ ] => MKK3 (phosphorylated, phosphorylated) [  ]
   PMID: 9768359
392. re626 (heterodimer association): gp91_super_phox [ ] + p22_super_phox [ ] => Complex(p22_super_phox/gp91_super_phox) [phagosome]
393. re627 (transport): NF-_kappa_ B_br_(p50) (phosphorylated) [ ] => NF-_kappa_ B_br_(p50) (phosphorylated) [  ]
   possible catalyst: importin _alpha_ 3 [  ]
   PMID: 15677444
394. re630: Complex(NF-_kappa_ B_br_(p50)/NF-_kappa_ B_br_ (p65)) (phosphorylated, phosphorylated, phosphorylated, phosphorylated) [  ] => Complex(NF-_kappa_ B_br_(p50)/NF-_kappa_ B_br_ (p65)) (phosphorylated, phosphorylated, phosphorylated, phosphorylated, acetylated, acetylated, acetylated) [  ]
   catalyst: CBP [  ]
   PMID: 12456660 PMID: 15122352
395. re632 (transcriptional activation): Complex(_kappa_ B site/NF-_kappa_ B_br_ (p65)/NF-_kappa_ B_br_(p50)/CBP) (phosphorylated, unknown, unknown, unknown, acetylated, acetylated, acetylated) [  ] => target genes_br_ex. IL-1, IL-8, IL-6, TNF_alpha_ , IFN_gamma_ , GM-CSF, M-CSF,_br_iNOS, COX2, MHC class I / II, E-selectin, _beta_ -defensin2 [  ]
   PMID: 10453354 PMID: 15494486
396. re634 (unknown transition): Complex(_kappa_ B site/NF-_kappa_ B_br_ (p65)/NF-_kappa_ B_br_(p50)/CBP) (phosphorylated, unknown, unknown, unknown, acetylated, acetylated, acetylated) [  ] => NF-_kappa_ B_br_ (p65) (phosphorylated, unknown, unknown, unknown, unknown, unknown, unknown, unknown) [  ] + _kappa_ B site [  ] + NF-_kappa_ B_br_(p50) [  ] + CBP [  ]
   possible catalyst: Complex(IKK_alpha/IKK_beta/IKK_gamma) (phosphorylated) [ ]
   PMID: 15858576
397. re635: Complex(NF-_kappa_ B_br_(p50)/NF-_kappa_ B_br_ (p65)) (phosphorylated, phosphorylated, phosphorylated, phosphorylated, acetylated, acetylated, acetylated) [  ] => Complex(NF-_kappa_ B_br_(p50)/NF-_kappa_ B_br_ (p65)) (phosphorylated, phosphorylated, phosphorylated, phosphorylated) [  ]
   catalyst: HDAC3 [  ]
   PMID: 11533489
398. re636: Complex(NF-_kappa_ B_br_(p50)/NF-_kappa_ B_br_ (p65)) (phosphorylated, phosphorylated, phosphorylated, phosphorylated, acetylated, acetylated, acetylated) [  ] => Complex(NF-_kappa_ B_br_(p50)/NF-_kappa_ B_br_ (p65)) (phosphorylated, phosphorylated, phosphorylated, phosphorylated, acetylated, acetylated, acetylated, acetylated, acetylated) [  ]
   catalyst: CBP [  ]
   PMID: 12419806 PMID: 15122352
399. re637: Complex(NF-_kappa_ B_br_(p50)/NF-_kappa_ B_br_ (p65)) (phosphorylated, phosphorylated, phosphorylated, phosphorylated, acetylated, acetylated, acetylated, acetylated, acetylated) [  ] => Complex(NF-_kappa_ B_br_(p50)/NF-_kappa_ B_br_ (p65)) (phosphorylated, phosphorylated, phosphorylated, phosphorylated, acetylated, acetylated, acetylated) [  ]
   catalyst: HDAC3 [  ]
   PMID: 12419806
400. re638 (dissociation): Complex(_kappa_ B site/NF-_kappa_ B_br_ (p65)/NF-_kappa_ B_br_(p50)/CBP) (phosphorylated, unknown, unknown, unknown, acetylated, acetylated, acetylated) [  ] => Complex(NF-_kappa_ B_br_(p50)/NF-_kappa_ B_br_ (p65)) (phosphorylated, phosphorylated, phosphorylated, phosphorylated, acetylated, acetylated, acetylated, acetylated, acetylated) [  ] + _kappa_ B site [  ] + CBP [  ]
   possible catalyst: Complex(_kappa_ B site/NF-_kappa_ B_br_ (p65)/NF-_kappa_ B_br_(p50)/CBP) (phosphorylated, unknown, unknown, unknown, acetylated, acetylated, acetylated) [  ]
401. re639 (transport): HDAC-1 [  ] => HDAC-1* [  ]
   catalyst: Complex(_kappa_ B site/NF-_kappa_ B_br_(p50)) (phosphorylated) [  ]
   PMID: 11931769 PMID: 15122352
402. re640 (catalysis): HDAC-1* [  ] => histone _br_deacetylation [  ]
403. re642: A20 [  ] (gene) => A20 [  ] (RNA)
   modifier: Complex(_kappa_ B site/NF-_kappa_ B_br_ (p65)/NF-_kappa_ B_br_(p50)/CBP) (phosphorylated, unknown, unknown, unknown, acetylated, acetylated, acetylated) [  ]
   PMID: 10453354 PMID: 1332946 PMID: 8444879
404. re643 (known transition omitted): A20 [  ] (RNA) => A20 [ ]
405. re644: NF-_kappa_ B1 [  ] => NF-_kappa_ B1 [ ]
   modifier: Complex(_kappa_ B site/NF-_kappa_ B_br_ (p65)/NF-_kappa_ B_br_(p50)/CBP) (phosphorylated, unknown, unknown, unknown, acetylated, acetylated, acetylated) [  ]
   PMID: 10453354
406. re645: I_kappa_ B_alpha [  ] (gene) => I_kappa_ B_alpha [  ] (RNA)
   modifier: Complex(_kappa_ B site/NF-_kappa_ B_br_ (p65)/NF-_kappa_ B_br_(p50)/CBP) (phosphorylated, unknown, unknown, unknown, acetylated, acetylated, acetylated) [  ]
   PMID: 10453354
407. re647 (known transition omitted): I_kappa_ B_alpha [  ] (RNA) => I_kappa_ B_alpha [ ]
408. re649 (transcriptional activation): Complex(AP-1 site/c-Fos/c-Jun) (phosphorylated, phosphorylated, phosphorylated, phosphorylated, phosphorylated, phosphorylated, phosphorylated, phosphorylated) [  ] => target genes_br_   ex. _beta_ -defensin2 [  ]
   PMID: 15494486
409. re650 (transcriptional activation): Complex(AP-1 site/c-Jun) (phosphorylated, phosphorylated) [  ] => target genes_br_   ex. _beta_ -defensin2 [  ]
   PMID: 15494486
410. re651 (transcriptional activation): Complex(CBP/CREB/CRE site) (phosphorylated) [  ] => target genes_br_   ex. ICER [  ]
   PMID: 12939274
411. re653 (transcriptional activation): ATF2 (phosphorylated) [  ] => target genes_br_   ex. cyclin D1 [  ]
412. re654 (known transition omitted): NUR77 [  ] (gene) => NUR77 [  ] (protein)
   modifier: Complex(CBP/CREB/CRE site) (phosphorylated) [  ]
   PMID: 12939274
413. re658 (known transition omitted): I_kappa_ B_zeta [  ] (gene) => I_kappa_ B_zeta [  ] (protein)
   possible catalyst: LPS [  ]
   PMID: 15241416
414. re660 (known transition omitted): IL-6 [  ] (gene) => IL-6 [  ] (RNA)
   modifier: Complex(NF-_kappa_ B_br_(p50)/I_kappa_ B_zeta) (phosphorylated) [  ]
   PMID: 15241416
415. re661 (heterodimer association): Complex(NF-_kappa_ B_br_(p50)/NF-_kappa_ B_br_ (p65)) (phosphorylated, phosphorylated, phosphorylated, phosphorylated, acetylated, acetylated, acetylated) [  ] + CBP [  ] + _kappa_ B site [  ] => Complex(_kappa_ B site/NF-_kappa_ B_br_ (p65)/NF-_kappa_ B_br_(p50)/CBP) (phosphorylated, unknown, unknown, unknown, acetylated, acetylated, acetylated) [  ]
   PMID: 9096323 PMID: 16007092 PMID: 15371334 PMID: 12456660 PMID: 15122352
416. re664 (known transition omitted): elk-1 [  ] => Elk-1 [  ]
   modifier: Complex(_kappa_ B site/NF-_kappa_ B_br_ (p65)/NF-_kappa_ B_br_(p50)/CBP) (phosphorylated, unknown, unknown, unknown, acetylated, acetylated, acetylated) [  ]
   PMID: 15314185
417. re665 (heterodimer association): Elk-1 (phosphorylated, phosphorylated) [  ] + SRE [  ] => Complex(SRE/Elk-1) (phosphorylated, phosphorylated) [  ]
   PMID: 3119222 PMID: 8386592
418. re666 (heterodimer association): AP-1 site [  ] + c-Jun (phosphorylated, phosphorylated) [  ] (s1081) => Complex(AP-1 site/c-Jun) (phosphorylated, phosphorylated) [  ]
419. re668 (transcriptional activation): Complex(ISRE/IRF7) (phosphorylated, phosphorylated) [  ] => target genes_br_ex. IFN_alpha_ /_beta [  ]
   PMID: 11244049
420. re669: Gram(-) bacteria [default] => diaminopimelic_br_   acid [default]
421. re670: Gram(-) bacteria [default] => muramyl_br_dipeptide [default]
422. re671: Gram(+) bacteria [default] => muramyl_br_dipeptide [default]
423. re672 (heterodimer association): Complex(TIR domain/TIRAP/MyD88/IRAK4) [ ] + Complex(IRAK1c/TOLLIP) [ ] => Complex(TIR domain/TOLLIP/IRAK1c/IRAK4/MyD88/TIRAP) [ ]
   PMID: 16024789
424. re675 (heterodimer association): IL-1RI_br_ligand [default] + IL-1RI [ ] => Complex(IL-1RI_br_ligand/IL-1RI) [ ]
   inhibitors: sIL-1RII [default], sIL-1RI [default], IL-1RII [ ], IL-1ra [ ]
   PMID: 2969618 PMID: 1833184 PMID: 7848516 PMID: 11377293 PMID: 7727687 PMID: 12421671
425. re677 (unknown transition): Complex(IL-1RI_br_ligand/IL-1RI/IL-1RAcP) [ ] => Complex(IL-1RI_br_ligand/IL-1RI/IL-1RAcP) (phosphorylated) [ ]
   PMID: 9821957
426. re678: Complex(Rac1/GTP) [ ] => Complex(Rac1*/GTP) [ ]
   catalysts: Complex(TLR2/TLR2 ligand) [ ], Complex(IL-1RI_br_ligand/IL-1RI/IL-1RAcP) [ ]
   PMID: 10359565
427. re679: Complex(RhoA/GTP) [ ] => Complex(RhoA*/GTP) [ ]
   catalyst: Complex(IL-1RI_br_ligand/IL-1RI/IL-1RAcP) [ ]
   PMID: 10359565
428. re680 (catalysis): Complex(RhoA*/GTP) [ ] => actin_br_organization [ ]
   PMID: 10359565
429. re681 (catalysis): Complex(Rac1*/GTP) [ ] => actin_br_organization [ ]
   PMID: 10359565
430. re683: pre IL-1_alpha [ ] => IL-1RI_br_ligand [default]
   PMID: 2950091
431. re684 (transport): IL-1_alpha [ ] => IL-1_alpha [default]
432. re685 (transport): IL-1_beta [ ] => IL-1_beta [default]
433. re686: pre IL-1_alpha [ ] => IL-1_alpha [ ]
   catalyst: Complex(calpain/Ca_super_2+) [ ]
   possible catalyst: ICE [ ]
   PMID: 2115174 PMID: 2061304 PMID: 7535475 PMID: 7499244
434. re687: pre IL-1_beta [ ] => IL-1_beta [ ]
   catalyst: ICE [ ]
   PMID: 2787508 PMID: 1574116 PMID: 1373520 PMID: 7499244
435. re688 (heterodimer association): Ca_super_2+ [ ] + calpain [ ] => Complex(calpain/Ca_super_2+) [ ]
   PMID: 9116760
436. re689 (heterodimer association): IL-1RII [ ] + IL-1RAcP [ ] => Complex(IL-1RII/IL-1RAcP) [ ]
   PMID: 9862719 PMID: 11377293
437. re690 (heterodimer association): Complex(TIR domain/MyD88/IRAK4) [ ] + Complex(TOLLIP/IRAK1) [ ] => Complex(MyD88/IRAK4/TOLLIP/IRAK1/TIR domain) [ ]
   catalyst: Complex(IL-1RI_br_ligand/IL-1RI/IL-1RAcP) [ ]
   PMID: 10854325 PMID: 9371760
438. re691: Complex(MyD88/IRAK4/TOLLIP/IRAK1/TIR domain) [ ] => Complex(MyD88/IRAK4/TOLLIP/IRAK1/TIR domain) (phosphorylated) [ ]
   catalyst: Complex(MyD88/IRAK4/TOLLIP/IRAK1/TIR domain) [ ]
   PMID: 11960013
439. re692: Complex(MyD88/IRAK4/TOLLIP/IRAK1/TIR domain) (phosphorylated) [ ] => Complex(MyD88/IRAK4/TOLLIP/IRAK1/TIR domain) (phosphorylated, phosphorylated) [ ]
   catalyst: Complex(MyD88/IRAK4/TOLLIP/IRAK1/TIR domain) (phosphorylated) [ ]
   PMID: 14625308
440. re693 (dissociation): Complex(MyD88/IRAK4/TOLLIP/IRAK1/TIR domain) (phosphorylated, phosphorylated) [ ] => TOLLIP (phosphorylated) [ ] + Complex(IRAK1/IRAK4/MyD88/TIR domain) (phosphorylated, phosphorylated) [ ]
   catalyst: Complex(MyD88/IRAK4/TOLLIP/IRAK1/TIR domain) (phosphorylated, phosphorylated) [ ]
   PMID: 11751856
441. re695 (heterodimer association): Complex(IKK_alpha/IKK_beta/IKK_gamma) [ ] (s188) + c-Src [ ] => Complex(IKK_alpha/IKK_beta/IKK_gamma/c-Src) [ ]
   possible catalyst: IL-1 [ ]
   PMID: 15749833
442. re697 (heterodimer association): Complex(p62/PKC_zeta) [ ] + Complex(IRAK1/TRAF6/TIFA/Ubc13/Uev1A) (phosphorylated, phosphorylated, ubiquitinated, ubiquitinated) [ ] + Ajuba [ ] => Complex(Ajuba/TRAF6/p62/IRAK1/PKC_zeta/TIFA/Ubc13/Uev1A) (ubiquitinated, phosphorylated, phosphorylated, ubiquitinated) [ ]
   catalyst: Complex(IL-1RI_br_ligand/IL-1RI/IL-1RAcP) [ ]
   PMID: 10747026 PMID: 15870274
443. re698: Complex(Ajuba/TRAF6/p62/IRAK1/PKC_zeta/TIFA/Ubc13/Uev1A) (ubiquitinated, phosphorylated, phosphorylated, ubiquitinated) [ ] => Complex(Ajuba/TRAF6/p62/IRAK1/PKC_zeta/TIFA/Ubc13/Uev1A) (ubiquitinated, phosphorylated, phosphorylated, ubiquitinated, phosphorylated) [ ]
   catalyst: Complex(Ajuba/TRAF6/p62/IRAK1/PKC_zeta/TIFA/Ubc13/Uev1A) (ubiquitinated, phosphorylated, phosphorylated, ubiquitinated) [ ]
   PMID: 15870274 PMID: 11141077
444. re699 (heterodimer association): p62 [ ] + PKC_zeta [ ] => Complex(p62/PKC_zeta) [ ]
   PMID: 9566925
445. re700 (known transition omitted): TOLLIP (phosphorylated) [ ] => a2382_degraded [ ]
   PMID: 11751856
446. re701 (heterodimer association): IL-1RAcP [ ] + Complex(IL-1RI_br_ligand/IL-1RI) [ ] => Complex(IL-1RI_br_ligand/IL-1RI/IL-1RAcP) [ ]
   PMID: 7775431
447. re702: IL-1_alpha [default] => IL-1RI_br_ligand [default]
448. re703: IL-1_beta [default] => IL-1RI_br_ligand [default]
449. re704 (heterodimer association): NF-_kappa_ B_br_(p50) (phosphorylated) [  ] + I_kappa_ B_zeta [  ] (protein) => Complex(NF-_kappa_ B_br_(p50)/I_kappa_ B_zeta) (phosphorylated) [  ]
   PMID: 15241416
450. re705 (heterodimer association): Bcl-3 [ ] + NF-_kappa_ B_br_(p50) (phosphorylated) [ ] => Complex(NF-_kappa_ B_br_(p50)/Bcl-3) (phosphorylated) [ ]
   PMID: 10469655 PMID: 9218802 PMID: 8428580
451. re706 (transport): Complex(NF-_kappa_ B_br_(p50)/Bcl-3) (phosphorylated) [ ] => Complex(NF-_kappa_ B_br_(p50)/Bcl-3) (phosphorylated) [  ]
   PMID: 10469655 PMID: 9218802
452. re707 (transcriptional activation): Complex(NF-_kappa_ B_br_(p50)/Bcl-3) (phosphorylated) [  ] => target gene_br_ex. Bcl-2 [  ]
   PMID: 15122352
453. re709 (heterodimer association): NF-_kappa_ B_br_(p50) (phosphorylated) [  ] + _kappa_ B site [  ] => Complex(_kappa_ B site/NF-_kappa_ B_br_(p50)) (phosphorylated) [  ]
   PMID: 7641872 PMID: 10453354 PMID: 15642694
454. re710 (dissociation): Complex(_kappa_ B site/NF-_kappa_ B_br_(p50)) (phosphorylated) [  ] + Bcl-3 [  ] => Complex(NF-_kappa_ B_br_(p50)/Bcl-3) (phosphorylated) [  ] + _kappa_ B site [  ]
   PMID: 10453354
455. re711 (transcriptional activation): Complex(ISRE/IRF3) (phosphorylated, phosphorylated) [  ] => target genes_br_ex. IFN_alpha_ /_beta [  ]
   PMID: 11244049
456. re712 (transcriptional activation): Complex(_kappa_ B site/NF-_kappa_ B_br_ (p65)/NF-_kappa_ B_br_(p50)/CBP) (phosphorylated, unknown, unknown, unknown, acetylated, acetylated, acetylated) [  ] => IL-1_alpha [  ] (gene)
   PMID: 9785472
457. re713 (transcriptional activation): Complex(_kappa_ B site/NF-_kappa_ B_br_ (p65)/NF-_kappa_ B_br_(p50)/CBP) (phosphorylated, unknown, unknown, unknown, acetylated, acetylated, acetylated) [  ] => IL-1_beta [  ] (gene)
   PMID: 9785472
458. re714 (transcriptional activation): Complex(_kappa_ B site/NF-_kappa_ B_br_ (p65)/NF-_kappa_ B_br_(p50)/CBP) (phosphorylated, unknown, unknown, unknown, acetylated, acetylated, acetylated) [  ] => IL-1ra [  ]
   PMID: 9785472
459. re716: IL-1_beta [  ] (gene) => IL-1_beta [  ] (RNA)
460. re717 (known transition omitted): IL-1ra [  ] => IL-1ra [ ]
461. re718 (known transition omitted): IL-1_alpha [  ] (RNA) => pre IL-1_alpha [ ]
462. re719 (known transition omitted): IL-1_beta [  ] (RNA) => pre IL-1_beta [ ]
463. re720 (heterodimer association): IRF7 (phosphorylated, phosphorylated) [  ] + ISRE [  ] => Complex(ISRE/IRF7) (phosphorylated, phosphorylated) [  ]
   PMID: 11244049
464. re721: IL-1_alpha [  ] (gene) => IL-1_alpha [  ] (RNA)
465. re723: PKC_delta [ ] => PKC_delta (phosphorylated) [ ]
   catalyst: PDK1* (phosphorylated) [ ]
   PMID: 10021376
466. re724: PKC_delta (phosphorylated) [ ] => PKC_delta (phosphorylated, phosphorylated) [ ]
   catalyst: PKC_delta (phosphorylated) [ ]
   PMID: 9305920
467. re725: PKC_delta (phosphorylated, phosphorylated) [ ] => PKC_delta_ * (phosphorylated, phosphorylated) [ ]
   catalysts: phosphatidyl_br_serine [ ], DAG [ ]
   PMID: 10506570
468. re726 (dissociation): Complex(NF-_kappa_ B_br_(p50)/NF-_kappa_ B_br_ (p65)/PKAc) (unknown) [ ] => Complex(NF-_kappa_ B_br_(p50)/NF-_kappa_ B_br_ (p65)) (phosphorylated) [ ] + PKAc [ ]
   catalyst: Complex(NF-_kappa_ B_br_(p50)/NF-_kappa_ B_br_ (p65)/PKAc) (unknown) [ ]
   PMID: 15371334
469. re727 (heterodimer association): ABIN [ ] + A20 [ ] => Complex(ABIN/A20) [ ]
   PMID: 12586352 PMID: 10385526